MNXR148610: R04223

Reaction: (S)-4-hydroxy-2-oxopentanoate (MNXM1364820) + CO2 (MNXM13) = H(+) (MNXM1) + 4-oxalocrotonate (MNXM738769) + H2O (WATER)
Mass and charge balanced.
Compounds:
- (S)-4-hydroxy-2-oxopentanoate (MNXM1364820; chebi:73143), C5H7O4, charge -1, SMILES C[C@H](O)CC(=O)C(=O)[O-]
- CO2 (MNXM13; chebi:16526), CO2, charge 0, SMILES O=C=O
- H(+) (MNXM1; mnx:PROTON), H, charge 1, SMILES [H+]
- 4-oxalocrotonate (MNXM738769; metacycM:CPD-13337), C6H4O5, charge -2, SMILES O=C([O-])/C=C/CC(=O)C(=O)[O-]
- H2O (WATER; mnx:WATER), H2O, charge 0, SMILES [H]O[H]
EC numbers: 4.1.1.-

The same reaction in each source database:
- ModelSEED rxn02948 (R04223): H2O + H+ + 4-Oxalocrotonate = CO2 + 4-Hydroxy-2-oxovalerate
